cannabinoid biosynthesis

Organisms with evidence: Pseudomonas putida KT2440, Cannabis sativa
Source: MetaCyc

Identifier: PWY-5140
Pathway class: Terpenophenolic Biosynthesis
Expected taxonomic range: Cannabaceae
Expected taxonomic range: Cannabaceae

Reactions in order:
1. hexanoate + ATP + coenzyme A => hexanoyl-CoA + AMP + diphosphate (EC 6.2.1.2; RXN-14172)
   enzyme: hexanoate-CoA ligase [Pseudomonas putida], encoded by lvaE (Q88J54); cofactors: Mg2+
   enzyme: hexanoyl-CoA synthetase, gene not recorded; activated by Mg2+; inhibited by coenzyme A
   enzyme: hexanoyl-CoA synthetase [Cannabis sativa], encoded by AAE1
2. hexanoyl-CoA + 2 malonyl-CoA + 2 H+ => 3,5-dioxodecanoyl-CoA + 2 coenzyme A + 2 CO2 (RXN-13662)
   enzyme: olivetol synthase (triketide synthase) [Cannabis sativa], encoded by OLS
3. 3,5-dioxodecanoyl-CoA + malonyl-CoA + H+ => 3,5,7-trioxododecanoyl-CoA + coenzyme A + CO2 (RXN-13663)
   enzyme: 3,5,7-trioxododecanoyl-CoA synthase, gene not recorded (protein OLS subunit)
   enzyme: olivetol synthase (tetraketide synthase) [Cannabis sativa], encoded by OLS
4. 3,5,7-trioxododecanoyl-CoA => coenzyme A + olivetolate + H+ (EC 4.4.1.26; RXN-13612)
   enzyme: olivetolic acid cyclase [Cannabis sativa], encoded by OAC (I6WU39)
5. geranyl diphosphate + olivetolate => cannabigerolate + diphosphate (EC 2.5.1.102; RXN-7853)
   enzyme: GPP:olivetolate geranyltransferase, gene not recorded
6. cannabigerolate + oxygen => Δ9-tetrahydrocannabinolate + hydrogen peroxide (EC 1.21.3.7; RXN-7854)
   enzyme: Δ9-tetrahydrocannabinolate synthase [Cannabis sativa], encoded by THCA (Q8GTB6); cofactors: FAD
7. Δ9-tetrahydrocannabinolate + oxygen => cannabinolate + 2 H2O (RXN-23070; spontaneous)
8. cannabinolate + H+ => cannabinol + CO2 (RXN-23071; spontaneous)
9. cannabigerolate + an oxidized unknown electron carrier => cannabichromenate + a reduced unknown electron carrier (EC 1.21.99.-; RXN-7856)
   enzyme: cannabichromenate synthase, gene not recorded (protein CBCA synthase subunit)
   follows step 5
10. H+ + cannabichromenate => cannabichromene + CO2 (RXN-7859; spontaneous)
11. cannabigerolate + oxygen => cannabidiolate + hydrogen peroxide (EC 1.21.3.8; RXN-7855)
   enzyme: cannabidiolate synthase [Cannabis sativa], encoded by CBDAS (A6P6V9); cofactors: FAD; inhibited by Hg2+
   follows step 5
12. H+ + cannabidiolate => cannabidiol + CO2 (RXN-7858; spontaneous)
13. H+ + Δ9-tetrahydrocannabinolate => Δ9-tetrahydrocannabinol + CO2 (RXN-7857; spontaneous)
   follows step 6

Genes (6): lvaE, AAE1, OLS, OAC, THCA, CBDAS
